Prss2: innate immunity interactions
Curated in InnateDB. Organism: Mus musculus.

- Prss2 interacts with Irf8 (physical association; Prss2 dna). chromatin immunoprecipitation array, macrophage, ascites, PMID 21731497